1-(15Z-tetracosenoyl)-glycerol + H2O = (15Z)-tetracosenoate + glycerol + H(+)
Rhea reaction RHEA:58100

Participants:
- 1-(15Z-tetracosenoyl)-glycerol [1-nervonoylglycerol]: CHEBI:142506; formula C27H52O4, charge 0; SMILES CCCCCCCC/C=C\CCCCCCCCCCCCCC(=O)OCC(O)CO
- H2O [water]: CHEBI:15377; formula H2O, charge 0; SMILES O
- (15Z)-tetracosenoate: CHEBI:32392; formula C24H45O2, charge -1; SMILES CCCCCCCC/C=C\CCCCCCCCCCCCCC(=O)[O-]
- glycerol: CHEBI:17754; formula C3H8O3, charge 0; SMILES OCC(O)CO
- H(+) [hydron]: CHEBI:15378; formula H, charge 1; SMILES [H+]
Reaction SMILES (left to right): CCCCCCCC/C=C\CCCCCCCCCCCCCC(=O)OCC(O)CO.[H]O[H]>>CCCCCCCC/C=C\CCCCCCCCCCCCCC(=O)[O-].OCC(O)CO.[H+]
Status: approved, chemically balanced.
Gene Ontology function: GO:0047372 monoacylglycerol lipase activity
Specific form of: a 1-acylglycerol + H2O = glycerol + a fatty acid + H(+) (RHEA:34019)

Literature: PMID:30237167
